RHEA:39667: secondary-alcohol dehydrogenase (coenzyme-F420)

Enzyme classification: EC 1.1.98.5, secondary-alcohol dehydrogenase (coenzyme-F420)
Equation: a secondary alcohol + oxidized coenzyme F420-(gamma-L-Glu)(n) + H(+) = a ketone + reduced coenzyme F420-(gamma-L-Glu)(n)
Left side:
- a secondary alcohol [secondary alcohol]: CHEBI:35681; formula CH2OR2, charge 0; SMILES *C(*)O
- oxidized coenzyme F420-(gamma-L-Glu)(n): POLYMER:12939; formula C19H19N3O12P(C5H6NO3)n, charge (-3)(-1)n; polymer of CHEBI:133980
- H(+) [hydron]: CHEBI:15378; formula H, charge 1; SMILES [H+]
Right side:
- a ketone [ketone]: CHEBI:17087; formula COR2, charge 0; SMILES [1*]C([2*])=O
- reduced coenzyme F420-(gamma-L-Glu)(n): POLYMER:14378; formula C19H22N3O12P(C5H6NO3)n, charge (-2)(-1)n; polymer of CHEBI:139511
Status: approved, chemically balanced.
Cross-references: KEGG R10574; MetaCyc RXN-15037

Enzymes curated in Swiss-Prot (1 proteins, 1 organisms):
- Methanoculleus thermophilus (Methanogenium thermophilicum): adf, F420-dependent secondary alcohol dehydrogenase (O93734; experimental; PMID:32935896)

Literature: PMID:15016352, PMID:1879431
